pirbuterol
organism not stated, Comparative Toxicogenomics Database, MeSH C009118

Interactions in context:
- pirbuterol binds to and results in increased activity of ADRB2 protein (PMID 6706438)
